Tmtc3 (MGI:MGI:3036255)
GO-CAM causal activity model. Organism: Mus musculus.

Annotated activities:
- Tmtc3 acts causally upstream of or within post-embryonic development [mutant phenotype: PMID 21956870]
- Tmtc3 acts causally upstream of or within regulation of gene expression [mutant phenotype: PMID 21956870]
- Tmtc3 acts causally upstream of or within bud outgrowth involved in lung branching [mutant phenotype: PMID 21956870]
- Tmtc3 acts causally upstream of or within muscle cell development [mutant phenotype: PMID 21956870]
- Tmtc3 acts causally upstream of or within cell differentiation [mutant phenotype: PMID 21956870]
- Tmtc3 acts causally upstream of or within lung alveolus development [mutant phenotype: PMID 21956870]
- Tmtc3 acts causally upstream of or within lung development [mutant phenotype: PMID 21956870]